SynGO synapse annotation of Chrna4
Organism: Rattus norvegicus
Type: Gene Ontology causal activity model
Rationale: Authors show "α4-subunit-like-immunoreactivity (LI)" in the postsynaptic specialization membrane of local cholinergic synapses in the substantia nigra with immunoperoxidase (Fig.8) and immunogold labeling (Fig.9).. Experimental description: Experiments were performed in rat tissues: "Postsynaptic localization of the α4-subunit-LI in the rat SNpc"

Annotated activities:
1. activity of Chrna4 [PMID 10414976]
   occurs in: postsynaptic specialization membrane (part of cholinergic synapse (part of basal ganglion)) [PMID 10414976]

Gene products: Chrna4